MIR378H (Homo sapiens): relations recorded in Comparative Toxicogenomics Database

MIR378H is affected by doxorubicin [PMID 26842497]; isoprene [PMID 31765140]; paracetamol [PMID 25092309].